Organism: Drosophila melanogaster (Fruit fly)

Sub-pathway: S-methyl-5-thio-alpha-D-ribose 1-phosphate from S-methyl-5'-thioadenosine (phosphorylase route)
Step 1 of 1: S-methyl-5'-thioadenosine phosphorylase, gene Mtap, UniProt Q9V813, EC 2.4.2.28
  S-methyl-5'-thioadenosine + phosphate => 5-(methylsulfanyl)-alpha-D-ribose 1-phosphate + adenine [RHEA:11852]
  Location: Cytoplasm. Nucleus
  Evidence for the pathway: by sequence model

Sub-pathway: L-methionine from S-methyl-5-thio-alpha-D-ribose 1-phosphate
Step 1 of 6: Methylthioribose-1-phosphate isomerase 1, gene Mri1, UniProt Q9V9X4, EC 5.3.1.23
  5-(methylsulfanyl)-alpha-D-ribose 1-phosphate = 5-(methylsulfanyl)-D-ribulose 1-phosphate [RHEA:19989]
  Location: Cytoplasm. Nucleus
  Evidence for the pathway: by sequence model
Step 2 of 6: Probable methylthioribulose-1-phosphate dehydratase, gene CG11134, UniProt Q9VY93, EC 4.2.1.109
  5-(methylsulfanyl)-D-ribulose 1-phosphate = 5-methylsulfanyl-2,3-dioxopentyl phosphate + H2O [RHEA:15549]
  Cofactors: Zn(2+)
  Location: Cytoplasm
  Function: Catalyzes the dehydration of methylthioribulose-1-phosphate (MTRu-1-P) into 2,3-diketo-5-methylthiopentyl-1-phosphate (DK-MTP-1-P).
  Evidence for the pathway: by sequence model
Step 3 of 6: Enolase-phosphatase E1, gene Enoph, UniProt Q9VN95, EC 3.1.3.77
  5-methylsulfanyl-2,3-dioxopentyl phosphate + H2O = 1,2-dihydroxy-5-(methylsulfanyl)pent-1-en-3-one + phosphate [RHEA:21700]
  Cofactors: Mg(2+)
  Location: Cytoplasm. Nucleus
  Evidence for the pathway: by sequence model
Step 4 of 6: Enolase-phosphatase E1, gene Enoph, UniProt Q9VN95, EC 3.1.3.77
  5-methylsulfanyl-2,3-dioxopentyl phosphate + H2O = 1,2-dihydroxy-5-(methylsulfanyl)pent-1-en-3-one + phosphate [RHEA:21700]
  Cofactors: Mg(2+)
  Location: Cytoplasm. Nucleus
  Evidence for the pathway: by sequence model
Step 5 of 6: Acireductone dioxygenase, gene Adi1, UniProt Q6AWN0, EC 1.13.11.54, 1.13.11.53
  1,2-dihydroxy-5-(methylsulfanyl)pent-1-en-3-one + O2 = 4-methylsulfanyl-2-oxobutanoate + formate + 2 H(+) [RHEA:24504]
  1,2-dihydroxy-5-(methylsulfanyl)pent-1-en-3-one + O2 = 3-(methylsulfanyl)propanoate + CO + formate + 2 H(+) [RHEA:14161]
  Cofactors: Fe(2+), Ni(2+)
  Location: Cytoplasm. Nucleus
  Evidence for the pathway: experimental (PMID:25037729)

Pathway: L-methionine biosynthesis via salvage pathway (amino-acid biosynthesis) in Drosophila melanogaster (Fruit fly).
